Enzyme: Fyn
Species: Mus musculus
Database: iPTMnet
Note: the organism is that of the substrates

Substrates (phosphorylation sites) (2):
- Fyn (Fyn proto-oncogene, Src family tyrosine kinase): Y30 (RLIMS-P); Y39 (RLIMS-P); Y420 (UniProt); PMID 9425276, 8441403
- Itch (itchy, E3 ubiquitin protein ligase): Y381 (SIGNOR); PMID 16387660
